Phentermine
Mus musculus, Comparative Toxicogenomics Database, MeSH D010645

Phentermine results in decreased expression of mRNA:
- Ccl2, Il6 (PMID 36687627)

Phentermine results in increased expression of mRNA:
- Ffar4, Il13 (PMID 36687627)

Phentermine results in increased phosphorylation of protein:
- Akt1 (PMID 26887589)

Phentermine results in increased expression of protein:
- Slc6a3 (PMID 26887589)

Interactions in context:
- 2-(4-morpholinyl)-8-phenyl-4H-1-benzopyran-4-one inhibits the reaction [Phentermine results in increased phosphorylation of AKT1 protein] (PMID 26887589)
- 2-(4-morpholinyl)-8-phenyl-4H-1-benzopyran-4-one inhibits the reaction [Phentermine results in increased expression of SLC6A3 protein] (PMID 26887589)

Effects on cell and tissue processes:
- 2-(4-morpholinyl)-8-phenyl-4H-1-benzopyran-4-one inhibits the reaction [Phentermine results in increased conditioned place preference], in Nucleus Accumbens (PMID 26887589)
- Phentermine results in increased conditioned place preference, in Nucleus Accumbens (PMID 26887589)
- [[Phentermine results in increased phosphorylation of AKT1 protein] which results in increased protein kinase B signaling] which results in increased conditioned place preference, in Nucleus Accumbens (PMID 26887589)
- Phentermine inhibits the reaction [Dietary Fats results in increased eating behavior] (PMID 36687627)
- Phentermine inhibits the reaction [Dietary Fats affects host-mediated regulation of intestinal microbiota composition], in Intestines (PMID 36687627)
